# Dexamethasone (JP18/USP/INN)
KEGG drug D00292
Also called: Decadron (TN); Maxidex (TN)

[Properties]
Formula: C22H29FO5
Exact mass: 392.1999
Mol weight: 392.46

[Efficacy]
Anti-inflammatory, Antipruritic, Glucocorticoid receptor agonist

[Diseases]
Diabetic macular edema
Asthma
Atopic dermatitis
Contact dermatitis
Allergic rhinitis
Bullous dermatitis herpetiformis
Mycosis fungoides
Pemphigus
Erythema multiforme
Stevens-Johnson syndrome
Congenital adrenal hyperplasia
Ulcerative colitis
Acquired (autoimmune) hemolytic anemia
Congenital (erythroid) hypoplastic anemia; Diamond-Blackfan anemia
Pure red cell aplasia
Multiple sclerosis
Temporal arteritis
Nephrotic syndrome
Pulmonary tuberculosis
Acute gouty arthritis
Ankylosing spondylitis
Psoriatic arthritis
Rheumatoid arthritis
Juvenile rheumatoid arthritis
Dermatomyositis and polymyositis
Systemic lupus erythematosus

[Targets]
NR3C1 (GR)

[Pathways of the targets]
Neuroactive ligand-receptor interaction (hsa04080)

[Metabolism]
Enzyme: CYP3A4

[Interactions]
CYP induction: CYP3A4

[Class]
Anti-inflammatory
DG01955  Corticosteroid
DG02068  Glucocorticoid
Dermatological agent
DG03243  Atopic dermatitis agent
Metabolizing enzyme substrate
DG01633  CYP3A/CYP3A4 substrate
DG02913  CYP3A4 substrate
Metabolizing enzyme inducer
DG02853  CYP3A/CYP3A4 inducer
DG01635  CYP3A4 inducer

[Products]
DEXAMETHASONE (A-S Medication Solutions), DEXAMETHASONE (A-S Medication Solutions), DEXAMETHASONE (ANI Pharmaceuticals), DEXAMETHASONE (Advanced Rx Pharmacy of Tennessee), DEXAMETHASONE (Advanced Rx Pharmacy of Tennessee), DEXAMETHASONE (Advanced Rx of Tennessee), DEXAMETHASONE (Alvogen), DEXAMETHASONE (American Health Packaging), DEXAMETHASONE (Amneal Pharmaceuticals NY LLC), DEXAMETHASONE (Amneal Pharmaceuticals NY LLC), DEXAMETHASONE (Apotex Corp.), DEXAMETHASONE (AvKARE), DEXAMETHASONE (Bionpharma Inc.,), DEXAMETHASONE (Bionpharma Inc.,), DEXAMETHASONE (Bryant Ranch Prepack), DEXAMETHASONE (Bryant Ranch Prepack), DEXAMETHASONE (Bryant Ranch Prepack), DEXAMETHASONE (Bryant Ranch Prepack), DEXAMETHASONE (Bryant Ranch Prepack), DEXAMETHASONE (Bryant Ranch Prepack), DEXAMETHASONE (Cardinal Health 107), DEXAMETHASONE (Cardinal Health 107), DEXAMETHASONE (Chartwell RX), DEXAMETHASONE (Direct Rx), DEXAMETHASONE (Direct_Rx), DEXAMETHASONE (Direct_Rx), DEXAMETHASONE (Direct_Rx), DEXAMETHASONE (Direct_Rx), DEXAMETHASONE (Direct_rx), DEXAMETHASONE (Doc Rx), DEXAMETHASONE (Golden State Medical Supply), DEXAMETHASONE (Hikma Pharmaceuticals USA), DEXAMETHASONE (Kanchan Healthcare), DEXAMETHASONE (Key Therapeutics), DEXAMETHASONE (Major Pharmaceuticals), DEXAMETHASONE (Major Pharmaceuticals), DEXAMETHASONE (Marlex Pharmaceuticals), DEXAMETHASONE (NorthStar Rx LLC), DEXAMETHASONE (Northwind Pharmaceuticals), DEXAMETHASONE (NuCare Pharmaceuticals), DEXAMETHASONE (NuCare Pharmaceuticals), DEXAMETHASONE (PD-Rx Pharmaceuticals), DEXAMETHASONE (PD-Rx Pharmaceuticals), DEXAMETHASONE (PD-Rx Pharmaceuticals), DEXAMETHASONE (PD-Rx Pharmaceuticals), DEXAMETHASONE (Prasco Laboratories), DEXAMETHASONE (Preferred Pharmaceuticals), DEXAMETHASONE (Preferred Pharmaceuticals), DEXAMETHASONE (Preferred Pharmaceuticals), DEXAMETHASONE (Preferred Pharmaceuticals), DEXAMETHASONE (Preferred Pharmaceuticals), DEXAMETHASONE (Preferred Pharmaceuticals), DEXAMETHASONE (Proficient Rx LP), DEXAMETHASONE (Proficient Rx LP), DEXAMETHASONE (Proficient Rx LP), DEXAMETHASONE (Proficient Rx LP), DEXAMETHASONE (Proficient Rx LP), DEXAMETHASONE (Proficient Rx LP), DEXAMETHASONE (REMEDYREPACK), DEXAMETHASONE (REMEDYREPACK), DEXAMETHASONE (RedPharm Drug), DEXAMETHASONE (RedPharm Drug), DEXAMETHASONE (RedPharm Drug), DEXAMETHASONE (Redpharm Drug), DEXAMETHASONE (Rising Pharma Holdings), DEXAMETHASONE (Viona Pharmaceuticals), DEXAMETHASONE (Viona Pharmaceuticals), DEXAMETHASONE (Viona Pharmaceuticals), DEXAMETHASONE (Zydus Lifesciences Limited), DEXAMETHASONE (Zydus Lifesciences Limited), DEXAMETHASONE (Zydus Lifesciences Limited), TAPERDEX 12-DAY (Proficient Rx LP), TAPERDEX 6-DAY (Proficient Rx LP)

[Classification]
Anatomical Therapeutic Chemical (ATC) classification > A ALIMENTARY TRACT AND METABOLISM > A01 STOMATOLOGICAL PREPARATIONS > A01A STOMATOLOGICAL PREPARATIONS > A01AC Corticosteroids for local oral treatment > A01AC02 Dexamethasone
Anatomical Therapeutic Chemical (ATC) classification > C CARDIOVASCULAR SYSTEM > C05 VASOPROTECTIVES > C05A AGENTS FOR TREATMENT OF HEMORRHOIDS AND ANAL FISSURES FOR TOPICAL USE > C05AA Corticosteroids > C05AA09 Dexamethasone
Anatomical Therapeutic Chemical (ATC) classification > D DERMATOLOGICALS > D07 CORTICOSTEROIDS, DERMATOLOGICAL PREPARATIONS > D07A CORTICOSTEROIDS, PLAIN > D07AB Corticosteroids, moderately potent (group II) > D07AB19 Dexamethasone
Anatomical Therapeutic Chemical (ATC) classification > D DERMATOLOGICALS > D07 CORTICOSTEROIDS, DERMATOLOGICAL PREPARATIONS > D07X CORTICOSTEROIDS, OTHER COMBINATIONS > D07XB Corticosteroids, moderately potent, other combinations > D07XB05 Dexamethasone
Anatomical Therapeutic Chemical (ATC) classification > D DERMATOLOGICALS > D10 ANTI-ACNE PREPARATIONS > D10A ANTI-ACNE PREPARATIONS FOR TOPICAL USE > D10AA Corticosteroids, combinations for treatment of acne > D10AA03 Dexamethasone
Anatomical Therapeutic Chemical (ATC) classification > H SYSTEMIC HORMONAL PREPARATIONS, EXCL. SEX HORMONES AND INSULINS > H02 CORTICOSTEROIDS FOR SYSTEMIC USE > H02A CORTICOSTEROIDS FOR SYSTEMIC USE, PLAIN > H02AB Glucocorticoids > H02AB02 Dexamethasone
Anatomical Therapeutic Chemical (ATC) classification > R RESPIRATORY SYSTEM > R01 NASAL PREPARATIONS > R01A DECONGESTANTS AND OTHER NASAL PREPARATIONS FOR TOPICAL USE > R01AD Corticosteroids > R01AD03 Dexamethasone
Anatomical Therapeutic Chemical (ATC) classification > S SENSORY ORGANS > S01 OPHTHALMOLOGICALS > S01B ANTIINFLAMMATORY AGENTS > S01BA Corticosteroids, plain > S01BA01 Dexamethasone
Anatomical Therapeutic Chemical (ATC) classification > S SENSORY ORGANS > S01 OPHTHALMOLOGICALS > S01C ANTIINFLAMMATORY AGENTS AND ANTIINFECTIVES IN COMBINATION > S01CB Corticosteroids/antiinfectives/mydriatics in combination > S01CB01 Dexamethasone
Anatomical Therapeutic Chemical (ATC) classification > S SENSORY ORGANS > S02 OTOLOGICALS > S02B CORTICOSTEROIDS > S02BA Corticosteroids > S02BA06 Dexamethasone
Anatomical Therapeutic Chemical (ATC) classification > S SENSORY ORGANS > S03 OPHTHALMOLOGICAL AND OTOLOGICAL PREPARATIONS > S03B CORTICOSTEROIDS > S03BA Corticosteroids > S03BA01 Dexamethasone
USP drug classification > Hormonal Agents, Stimulant/Replacement/Modifying (Adrenal) > Dexamethasone
USP drug classification > Ophthalmic Agents > Ophthalmic Anti-inflammatories > Glucocorticoids, Ophthalmic > Dexamethasone
Therapeutic category of drugs in Japan > 1  Agents affecting nervous system and sensory organs > 13  Agents affecting sensory organs > 131  Ophthalmic agents > 1315  Ophthalmic cortisones
Therapeutic category of drugs in Japan > 2  Agents affecting individual organs > 23  Digestive organ agents > 239  Miscellaneous > 2399  Others
Therapeutic category of drugs in Japan > 2  Agents affecting individual organs > 24  Hormones > 245  Adrenal hormone preparations > 2454  Fluorinated adrenocorticotropic hormones
Therapeutic category of drugs in Japan > 2  Agents affecting individual organs > 26  Epidermides > 264  Analgesics, anti-itchings, astringents, anti-inflammatory agents > 2646  Adrenocorticotropic hormones
Classification of Japanese OTC drugs > Agents for integumentary system > 57 Analgesic, antipruritic, astringent, and anti-inflammatory remedies (incl. gel patches)
Risk category of Japanese OTC drugs > Designated second-class OTC drugs > Inorganic and organic chemicals > Dexamethasone
Risk category of Japanese OTC drugs > Second-class OTC drugs > Inorganic and organic chemicals > Dexamethasone
Drug groups > Anti-inflammatory > DG01955  Corticosteroid > DG02068  Glucocorticoid > DG00011  Dexamethasone
Drug groups > Dermatological agent > DG03243  Atopic dermatitis agent
Drug groups > Metabolizing enzyme substrate > DG01633  CYP3A/CYP3A4 substrate > DG02913  CYP3A4 substrate > DG00011  Dexamethasone
Drug groups > Metabolizing enzyme inducer > DG02853  CYP3A/CYP3A4 inducer > DG01635  CYP3A4 inducer > DG00011  Dexamethasone
Drug classes > Anti-inflammatory > DG01955  Corticosteroid
Drug classes > Dermatological agent > DG03243  Atopic dermatitis agent
Target-based classification of drugs > Nuclear receptors > Estrogen like receptors > 3-Ketosteroid receptor > NR3C1 (GR)
Drugs listed in the Japanese Pharmacopoeia > Chemicals
New drug approvals in Europe [br08329.html] > European public assessment reports (EPAR) authorised medicine
Drug metabolizing enzymes and transporters [br08309.html] > Drug metabolizing enzymes
Topical steroids potency [br08317.html] > Classification in Japan

[Comment]
Same as: C15643
Therapeutic category: 1315 2399 2454 2646
ATC code: A01AC02 C05AA09 D07AB19 D07XB05 D10AA03 H02AB02 R01AD03 S01BA01 S01CB01 S02BA06 S03BA01
Chemical structure group: DG00011
Product (DG00011): D00292<JP/US> D00975<JP/US> D01510<JP> D01615<JP> D01632<JP> D01948<JP> D07073<JP>
Product (mixture): D08733<JP> D10296<US> D11177<US> D11178<US>

[Cross-references]
CAS: 50-02-2
PubChem: 7847358
PDB-CCD: DEX[PDBj]
LigandBox: D00292
NIKKAJI: J1.356K
